RHEA:26201: melamine deaminase

Enzyme classification: EC 3.5.4.45, melamine deaminase
Equation: ammeline + H2O + H(+) = ammelide + NH4(+)
Left side:
- ammeline: CHEBI:28646; formula C3H5N5O, charge 0; SMILES Nc1nc(N)nc(O)n1
- H2O [water]: CHEBI:15377; formula H2O, charge 0; SMILES O
- H(+) [hydron]: CHEBI:15378; formula H, charge 1; SMILES [H+]
Right side:
- ammelide: CHEBI:28134; formula C3H4N4O2, charge 0; SMILES Nc1nc(O)nc(O)n1
- NH4(+) [ammonium]: CHEBI:28938; formula H4N, charge 1; SMILES [NH4+]
Reaction SMILES (left to right): NC1=NC(N)=NC(O)=N1.[H]O[H].[H+]>>NC1=NC(O)=NC(O)=N1.[H][N+]([H])([H])[H]
Status: approved, chemically balanced.
Gene Ontology function: GO:0018756 ammeline aminohydrolase activity
Cross-references: MetaCyc RXN-8016; KEGG R06969

Enzymes curated in Swiss-Prot (1 proteins, 1 organisms):
- Paracidovorax citrulli (Acidovorax citrulli): triA, Melamine deaminase (Q9EYU0; experimental; PMID:11274097)

Literature: PMID:11274097
